Reaction: 1,2-Diacyl-sn-glycerol(18:2(9Z,12Z)/20:5(5Z,8Z,11Z,14Z,17Z)) + Phosphatidylethanolamine(16:1(9Z)/20:4(5Z,8Z,11Z,14Z)) = Triacylglycerol (18:2(9Z,12Z)/20:5(5Z,8Z,11Z,14Z,17Z)/20:4(5Z,8Z,11Z,14Z)) + a 1-acyl-sn-glycero-3-phosphoethanolamine (n-C16:1)
Not balanced or not checked.
Compounds:
- 1,2-Diacyl-sn-glycerol(18:2(9Z,12Z)/20:5(5Z,8Z,11Z,14Z,17Z)) (MNXM1091559; biggM:12dgr182n6205n3)
- Phosphatidylethanolamine(16:1(9Z)/20:4(5Z,8Z,11Z,14Z)) (MNXM1093862; biggM:pe1619Z204n6)
- Triacylglycerol (18:2(9Z,12Z)/20:5(5Z,8Z,11Z,14Z,17Z)/20:4(5Z,8Z,11Z,14Z)) (MNXM1094225; biggM:tag182n6205n3204n6)
- a 1-acyl-sn-glycero-3-phosphoethanolamine (n-C16:1) (MNXM6601; metacycM:CPD0-2151), C21H42NO7P, charge 0, SMILES CCCCCCCCC=CCCCCCC(=O)OC[C@@H](O)COP(=O)([O-])OCC[NH3+]

The same reaction in each source database:
- BiGG: 1-Acyl-sn-glycero-3-phosphoethanolamine (n-C16:1) + Triacylglycerol (18:2(9Z,12Z)/20:5(5Z,8Z,11Z,14Z,17Z)/20:4(5Z,8Z,11Z,14Z)) = 1,2-Diacyl-sn-glycerol(18:2(9Z,12Z)/20:5(5Z,8Z,11Z,14Z,17Z)) + Phosphatidylethanolamine(16:1(9Z)/20:4(5Z,8Z,11Z,14Z))

Names: Phospholipid: diacylglycerol acyltransferase (18:2(9Z,12Z)/20:5(5Z,8Z,11Z,14Z,17Z)/20:4(5Z,8Z,11Z,14Z))

Source identifiers: BiGG PLDAGAT_LNA_EPA_ARA_PE_11_c
MetaNetX MNXR161525
